# Staphylococcus phage HNH endonuclease
KEGG ortholog K27453

[Functional classification]
* KEGG Orthology (KO) > Not Included in Pathway or Brite > Unclassified: genetic information processing > Viral proteins
